MNXR192559: Aspartate Carbamoyltransferase

Reaction: aspartic acid + carbamoyl phosphate = 2 H(+) + N-carbamoyl-L-aspartate + phosphate
Mass and charge balanced.
Compounds:
- aspartic acid (MNXM1364495; chebi:22660), C4H7NO4, charge 0, SMILES NC(CC(=O)O)C(=O)O
- carbamoyl phosphate (MNXM138; chebi:58228), CH2NO5P, charge -2, SMILES [H]N([H])C(=O)OP(=O)([O-])[O-]
- H(+) (MNXM1; mnx:PROTON), H, charge 1, SMILES [H+]
- N-carbamoyl-L-aspartate (MNXM465; chebi:32814), C5H6N2O5, charge -2, SMILES NC(=O)N[C@@H](CC(=O)[O-])C(=O)[O-]
- phosphate (MNXM9; chebi:43474), HO4P, charge -2, SMILES [H]OP(=O)([O-])[O-]
EC numbers: 2.1.3.2 (aspartate carbamoyltransferase)

The same reaction in each source database:
- ModelSEED rxn34027 (Aspartate Carbamoyltransferase; JM_Cre_430): Carbamoylphosphate + Aspartate = Phosphate + H+ + N-Carbamoyl-L-aspartate
